# Alpha-fetoprotein (gene AFP, UniProt P02771, HMDBP02383, locus 4q11-q13); also called Alpha-1-fetoprotein, Alpha-fetoglobulin

Organism: Homo sapiens
Location: Secreted
General function: Involved in transport
Specific function: Binds copper, nickel, and fatty acids as well as, and bilirubin less well than, serum albumin. Only a small percentage (less than 2%) of the human AFP shows estrogen-binding properties
Domains: Serum_albumin (PF00273)

## Associated metabolites
Copper; Nickel; Bilirubin

## Gene Ontology
Component: extracellular space; extracellular region part
Process: establishment of localization; transport

## References
PMID 14702039, PMID 15489334, PMID 2414772, PMID 6192439, PMID 2436661, PMID 7684942, PMID 6187626, PMID 1709810, PMID 70228, PMID 71198, PMID 4138095, PMID 2580830, PMID 80265, PMID 89900